# polyene macrolide polyketide synthase, A-type KR domains
KEGG ortholog K16383
Symbol: amphB, nysB

## Pathways
Type I polyketide structures (map01052)

## Functional classification
KEGG Orthology (KO) > Brite Hierarchies > Protein families: metabolism > Polyketide biosynthesis proteins
Polyketide biosynthesis proteins > Polyketide synthase (PKS) > Modular type I PKS > cis-AT PKS > Polyene macrolide PKS

## References
Caffrey P et al. Amphotericin biosynthesis in Streptomyces nodosus: deductions from analysis of polyketide synthase and late genes. Chem Biol 8:713-23 (2001) PMID:11451671 [amphB]
Brautaset T et al. Biosynthesis of the polyene antifungal antibiotic nystatin in Streptomyces noursei ATCC 11455: analysis of the gene cluster and deduction of the biosynthetic pathway. Chem Biol 7:395-403 (2000) PMID:10873841 [nysB]
Zheng J et al. Structural and functional analysis of A-type ketoreductases from the amphotericin modular polyketide synthase. Structure 18:913-22 (2010) doi:10.1016/j.str.2010.04.015
